Quorum sensing: Competence-stimulating peptide (CSP) biosynthesis (comCDE (Competence) Operon Activation) (PW479826)

Organism: Streptococcus pneumoniae
Category: Signaling

Description
The activation of the competence pathway by competence-stimulating peptide (CSP) is a critical process for the natural transformation in Streptococcus pneumoniae and other competent bacteria. CSP is a signaling molecule produced by the bacteria and released into the extracellular environment. When CSP binds to its receptor, ComD, on the bacterial cell surface, it initiates a phosphorylation cascade that activates the response regulator ComE. This activation triggers the expression of early competence genes, including those in the comCDE operon, facilitating the bacterial cell's transition into a competent state for DNA uptake. The importance of this pathway lies in its role in horizontal gene transfer, which allows bacteria to acquire new genetic material, including antibiotic resistance genes and virulence factors. As a result, this enhances their adaptability and survival in diverse and challenging environments. The competence pathway not only underscores the evolutionary advantage conferred by gene exchange but also highlights potential targets for novel antibacterial strategies aimed at disrupting this essential process in pathogenic bacteria.

Proteins
DNA-directed RNA polymerase; DNA-directed RNA polymerase subunit alpha; Signal recognition particle receptor FtsY; RpoA

Genes in the diagram
comC, comD, comE

Compounds and other labels in the diagram
Fructose 1,6-bisphosphate; Peptide; Phosphate; Promoter; Protein; RNA polymerase sigma factor RpoD

References
PMID 37036382